MNXR193533: reaction in the MetaNetX namespace

Reaction: CMP + alpha-8eLeg5RHb7Ac-(2->3)-alpha-L-FucNAm-(1->3)-alpha-D-GlcNAc-PP-undecaprenol + H(+) = alpha-L-FucNAm-(1->3)-alpha-D-GlcNAc-PP-undecaprenol + CMP-beta-7-acetamido-3,5,7,9-tetradeoxy-5[(R)-3-hydroxybutanoylamino]-L-glycero-D-galacto-non-2-ulosonate
Mass and charge balanced.
Compounds:
- CMP (MNXM1103302; chebi:60377), C9H12N3O8P, charge -2, SMILES NC1=NC(=O)N([C@@H]2O[C@H](COP(=O)([O-])[O-])[C@@H](O)[C@H]2O)C=C1
- alpha-8eLeg5RHb7Ac-(2->3)-alpha-L-FucNAm-(1->3)-alpha-D-GlcNAc-PP-undecaprenol (MNXM1132595; metacycM:CPD-23863), C87H143N5O23P2, charge -2, SMILES CC(=[NH2+])N[C@@H]1[C@H](O[C@H]2[C@H](O)[C@@H](CO)O[C@H](OP(=O)([O-])OP(=O)([O-])OC/C=C(/C)CC/C=C(/C)CC/C=C(/C)CC/C=C(/C)CC/C=C(/C)CC/C=C(/C)CC/C=C(/C)CC/C=C(/C)CC/C=C(\C)CC/C=C(\C)CCC=C(C)C)[C@@H]2NC(C)=O)O[C@@H](C)[C@@H](O)[C@H]1O[C@@]1(C(=O)[O-])C[C@@H](O)[C@H](NC(=O)C[C@@H](C)O)C(CC(NC(C)=O)C(C)O)O1
- H(+) (MNXM1; mnx:PROTON), H, charge 1, SMILES [H+]
- alpha-L-FucNAm-(1->3)-alpha-D-GlcNAc-PP-undecaprenol (MNXM1132547; metacycM:CPD-23810), C71H118N3O15P2, charge -1, SMILES CC(=[NH2+])N[C@@H]1[C@H](O[C@H]2[C@H](O)[C@@H](CO)O[C@H](OP(=O)([O-])OP(=O)([O-])OC/C=C(/C)CC/C=C(/C)CC/C=C(/C)CC/C=C(/C)CC/C=C(/C)CC/C=C(/C)CC/C=C(/C)CC/C=C(/C)CC/C=C(\C)CC/C=C(\C)CCC=C(C)C)[C@@H]2NC(C)=O)O[C@@H](C)[C@@H](O)[C@H]1O
- CMP-beta-7-acetamido-3,5,7,9-tetradeoxy-5[(R)-3-hydroxybutanoylamino]-L-glycero-D-galacto-non-2-ulosonate (MNXM1132596; metacycM:CPD-23864), C25H38N5O16P, charge -2, SMILES CC(=O)NC(CC1O[C@](OP(=O)([O-])OC[C@H]2O[C@@H](N3C=CC(N)=NC3=O)[C@H](O)[C@@H]2O)(C(=O)[O-])C[C@@H](O)[C@@H]1NC(=O)C[C@@H](C)O)C(C)O
EC numbers: 2.4.1

The same reaction in each source database:
- MetaCyc RXN-21924: CMP-beta-7-acetamido-3,5,7,9-tetradeoxy-5[(R)-3-hydroxybutanoylamino]-L-glycero-D-galacto-non-2-ulosonate + alpha-L-FucNAm-(1->3)-alpha-D-GlcNAc-PP-undecaprenol => CMP + alpha-8eLeg5RHb7Ac-(2->3)-alpha-L-FucNAm-(1->3)-alpha-D-GlcNAc-PP-undecaprenol + H+
